MNXR197862: 3-hydroxybutyryl-CoA dehydratase, mitochondrial

Reaction: (2E)-butenoyl-CoA + H2O = (3R)-3-hydroxybutanoyl-CoA
Mass and charge balanced.
Compounds:
- (2E)-butenoyl-CoA (MNXM1363936; chebi:57332), C25H36N7O17P3S, charge -4, SMILES C/C=C/C(=O)SCCNC(=O)CCNC(=O)[C@H](O)C(C)(C)COP(=O)([O-])OP(=O)([O-])OC[C@H]1O[C@@H](N2C=NC3=C2N=CN=C3N)[C@H](O)[C@@H]1OP(=O)([O-])[O-]
- H2O (WATER; mnx:WATER), H2O, charge 0, SMILES [H]O[H]
- (3R)-3-hydroxybutanoyl-CoA (MNXM1364140; chebi:57315), C25H38N7O18P3S, charge -4, SMILES C[C@@H](O)CC(=O)SCCNC(=O)CCNC(=O)[C@H](O)C(C)(C)COP(=O)([O-])OP(=O)([O-])OC[C@H]1O[C@@H](N2C=NC3=C2N=CN=C3N)[C@H](O)[C@@H]1OP(=O)([O-])[O-]
EC numbers: 4.2.1.55 (3-hydroxybutyryl-CoA dehydratase)

The same reaction in each source database:
- BiGG 3HBCDm (3-hydroxybutyryl-CoA dehydratase, mitochondrial): (R)-3-Hydroxybutyryl-CoA = H2O H2O + Crotonoyl-CoA
- BiGG HBCHLR ((3R)-3-Hydroxybutanoyl-CoA hydro-lyase): Crotonoyl-CoA + H2O H2O = (R)-3-Hydroxybutyryl-CoA
- KEGG R03027 ((3R)-3-hydroxybutanoyl-CoA hydro-lyase): (R)-3-Hydroxybutanoyl-CoA <=> Crotonoyl-CoA + H2O
- MetaCyc 3-HYDROXBUTYRYL-COA-DEHYDRATASE-RXN: (3R)-3-hydroxybutanoyl-CoA <=> crotonyl-CoA + H2O
- Rhea 17849: (3R)-3-hydroxybutanoyl-CoA = (2E)-butenoyl-CoA + H2O
- ModelSEED rxn02168 ((3R)-3-Hydroxybutanoyl-CoA hydro-lyase; R03027; R9-RXN): (R)-3-Hydroxybutanoyl-CoA = H2O + Crotonyl-CoA
- ModelSEED rxn30763 (R9-RXN; (3R)-3-Hydroxybutanoyl-CoA hydro-lyase; reac_613): (R)-3-Hydroxybutanoyl-CoA = H2O + Crotonyl-CoA
- VMH 3HBCDm: Water + crotonoyl-CoA(4-) => (R)-3-hydroxybutanoyl-CoA(4-)
- VMH ECOAH1R: (R)-3-hydroxybutanoyl-CoA(4-) => Water + crotonoyl-CoA(4-)
